Tricarboxylic acid cycle in Eremothecium gossypii (strain ATCC 10895 / CBS 109.51 / FGSC 9923 / NRRL Y-1056) (Yeast) (Ashbya gossypii)

Class: Carbohydrate metabolism

Member: Succinate dehydrogenase [ubiquinone] cytochrome b small subunit, mitochondrial, gene SDH4 (AGL137W), UniProt Q750S6
  Location: Mitochondrion inner membrane; Multi-pass membrane protein
  Function: Membrane-anchoring subunit of succinate dehydrogenase (SDH) that is involved in complex II of the mitochondrial electron transport chain and is responsible for transferring electrons from succinate to ubiquinone (coenzyme Q).

Sub-pathway: fumarate from succinate (eukaryal route)
Step 1 of 1: Succinate dehydrogenase [ubiquinone] iron-sulfur subunit, mitochondrial, gene SDH2 (ACL065C), UniProt Q75CI4, EC 1.3.5.1
  a quinone + succinate = fumarate + a quinol [RHEA:40523]
  Cofactors: [2Fe-2S] cluster, [3Fe-4S] cluster, [4Fe-4S] cluster
  Location: Mitochondrion inner membrane; Peripheral membrane protein; Matrix side
  Function: Iron-sulfur protein (IP) subunit of succinate dehydrogenase (SDH) that is involved in complex II of the mitochondrial electron transport chain and is responsible for transferring electrons from succinate to ubiquinone (coenzyme Q).
